MNXR160277: Phosphatidate phosphatase (14:0/18:1(9Z))

Reaction: 1,2-Diacyl-sn-glycerol(14:0/18:1(9Z)) + phosphate = 1-tetradecanoyl-2-9-octadecenoyl-sn-glycerol-3-phosphate + H2O
Not balanced or not checked.
Compounds:
- 1,2-Diacyl-sn-glycerol(14:0/18:1(9Z)) (MNXM1091503; biggM:12dgr1401819Z)
- phosphate (MNXM9; chebi:43474), HO4P, charge -2, SMILES [H]OP(=O)([O-])[O-]
- 1-tetradecanoyl-2-9-octadecenoyl-sn-glycerol-3-phosphate (MNXM1093517; biggM:pa1401819Z)
- H2O (WATER; mnx:WATER), H2O, charge 0, SMILES [H]O[H]

The same reaction in each source database:
- BiGG PAPA_MYRS_OLE_c (Phosphatidate phosphatase (14:0/18:1(9Z))): Phosphate + 1,2-Diacyl-sn-glycerol(14:0/18:1(9Z)) = H2O H2O + 1-tetradecanoyl-2-9-octadecenoyl-sn-glycerol-3-phosphate
